EC 6.3 (BRENDA)
MetaCyc pathways: indole-3-acetate inactivation II; indole-3-acetate inactivation III; indole-3-acetate inactivation IV; indole-3-acetate inactivation V; indole-3-acetate inactivation VI; indole-3-acetate inactivation VII; indole-3-acetate inactivation VIII; jasmonoyl-amino acid conjugates biosynthesis I; jasmonoyl-amino acid conjugates biosynthesis II